Protein: CDKN1C (cyclin dependent kinase inhibitor 1C)
Species: Homo sapiens
Database: PhosphoSitePlus regulatory sites
Protein type: Cell cycle regulation; Inhibitor; Nuclear receptor co-regulator; Tumor suppressor
UniProt: P49918

Modified sites with a known effect (2):
- S282 phosphorylation: FFAKRKRsAPEKSSG | function: protein degradation | note: DN-Akt stabilized p57 | PMID 23421998
- T310 phosphorylation: GVGSVEQtPRKRLR_ | function: protein degradation; molecular association, regulation | protein binding: SKP2 (induced) | note: DN-Akt stabilized p57 | PMID 12925736; 23421998
